Protein: FOXL2 (forkhead box L2)
Species: Homo sapiens
Database: PhosphoSitePlus regulatory sites
Protein type: DNA-binding; Transcription factor
UniProt: P58012

Modified sites with a known effect (4):
- K25 sumoylation: PETGRTVkEPEGPPP | process: transcription, inhibited | PMID 19744555
- S33 phosphorylation: EPEGPPPsPGKGGGG | function: sumoylation; protein degradation; protein stabilization; molecular association, regulation; ubiquitination; intracellular localization | process: carcinogenesis, induced; apoptosis, inhibited; transcription, inhibited | protein binding: UBC9 (disrupted); MDM2 (induced) | note: sumoylation and protein stability is induced in FOXL2 wt cells; in patients carrying FOXL2 C134 mutantion | PMID 22022399; 24390485
- K124 acetylation: REGGGERkGNYWTLD | domain Forkhead | function: molecular association, regulation | process: cell cycle regulation | protein binding: Ku80 (induced); Ku70 (induced) | note: Sequestering of XRCC5/6 by acetylated FOXL2 during G2 allows HR to occur preferentially over NHEJ | PMID 32332759
- S326 phosphorylation: PGQLSPAsPATAAPP | function: intracellular localization | PMID 22022399
